Possible Homo sapiens genes, matched automatically to the figure's text: LEP, HTR1B, HTR2B, RNU1-93P, HTR2A, HTR2C, F2R, TERC, HTR3A, HTR3B, HTR3C, HTR3D, HTR3E, HTR4, HTR6, HTR7, HTR1A, HTR1D, HTR1E, CD44, MMP3, KALRN, GNA11, GNA13, GNA12, GNAO1, GNAI1, GNAI2, GNAI3, GNAT1, GNAT2, GNAT3, GNAZ, GNAS, GNAL, GNAQ, GNA14, GNA15, PAK1, PAK2, PAK3, PAK4, PAK5, PAK6, MAP3K5, SRC, FGR, FYN, YES1, GPLD1, PLD1, PLD2, PLD3, PLD4, PLD5, PLD6, PLA2G1B, PLA2G2A, PLA2G6, PLA2G3, PLA2G5, PLA2G7, PLA2G10, PLA2G12A, PLA2G12B, PLA2G2C, PLA2G2D, PLA2G2E, PLA2G2F, PLA2G4A, PLA2G4C, PLA2G4D, KRAS, HRAS, NRAS, SLC25A3, PC, MAPK3, MAPK1, RHOA, ADCY1, ADCY2, ADCY3, ADCY4, ADCY5, ADCY6, ADCY7, ADCY8, ADCY9, ADCY10, PIK3CA, PIK3CB, PIK3CD, PIK3CG, PIK3R3, PIK3R4, PIK3R5, PIK3R6, PIK3R1, PIK3R2, HSPG2, PLCE1, PLCZ1, PLCB1, PLCB2, PLCB3, PLCB4, PLCD1, PLCD3, PLCD4, PLCG1, PLCG2, WDTC1, PRKAR1A, PRKAR1B, PRKAR2A, PRKAR2B, PRKACA, PRKACB, PRKACG, RYR2, LRPAP1, PRRT2, PRKCA, PRKCB, PRKCD, PRKCE, PRKCG, PRKCH, PRKCI, PRKCQ, PRKCZ, PRKD3, ZHX2, ARAF, BRAF, RAF1, GAP43, AKT1, AKT2, AKT3, ELL, MAP2K7, MAP2K1, MAP2K2, FOXO1, MAPT, GSK3B, ACTA1, ACTA2, ACTB, ACTC1, ACTG1, ACTG2, NFKB1, RELA, RELB, REL, NFKB2, JUN, JUNB, JUND, CREB1, CREB3, CREB5, CREB3L1, CREB3L2, CREB3L3, CREB3L4, CREM, ATF1, ATF2, CASP3, DICER1

Caption: Regulation of DEGs from GSE49028 dataset of binge ethanol-treated mice on signaling pathways related to anxiety and locomotor activity. Regulation of serotonin signaling pathway by DEGs from GSE49028 through overlay of DEGs obtained from GSE49028 onto serotonin receptor signaling resulted in the activation of depressive-like behavior, anxiety, and apoptosis. However, neuronal excitation and survival of neurons were predicted to be inhibited (z-score activation=−0.198, −log(p-value)=2.67)
Paper: Sex dependent correlation of spleen atrophy and behavior deficits induced by binge treatment with ethanol in rodent models. Jonathan Zhang, et al. NeuroImmune Pharm Ther. 2024 Dec 11;4(1). PMC12041846, F6A
Pathway figure: DEGs from GSE49028 dataset of binge ethanol-treated mice on signaling pathways related to anxiety and locomotor activity
